Pathway figure: Interleukin-6-derived cancer-associated fibroblasts activate STAT3 pathway contributing to gemcitabine resistance in cholangiocarcinoma
Paper: Interleukin-6-derived cancer-associated fibroblasts activate STAT3 pathway contributing to gemcitabine resistance in cholangiocarcinoma. Yingpinyapat Kittirat, et al. Front Pharmacol. 2022;13:897368. PMC9459012, F8

Caption: Schematic diagram for the role of CAFs in CCA cell resistance to gemcitabine and the presence of IL-6R blockage by tocilizumab. (A) CAFs secreted IL-6 to induce IL-6R/STAT3 signaling and upregulated the expression of proteins involved in the cell survival mechanism in CCA cells. (B) Blocking the IL-6-IL-6R binding in CCA cells by tocilizumab inhibited CAF-CCA interaction overcame the gemcitabine resistance and induced CCA cell death.
